Ligand: uracil 20
Type: synthetic organic

Targets:
1. Caspase 1 [CASP1] (inhibitor, inhibition, selective; pIC50 8.0; human; PMID 29648825)
2. Caspase 5 [CASP5] (inhibitor, inhibition; pIC50 5.5; human; PMID 29648825)